Computer model of action potential of mouse ventricular myocytes (CellML model)

Publication: PMID 15142845

This CellML model runs in both OpenCell and COR to reproduce the the action potential traces from Figure 16 of the publication. This model represents the SEPTAL CELL variant as described in Bondarenko et al.'s 2004 paper.
ABSTRACT: We have developed a mathematical model of the mouse ventricular myocyte action potential (AP) from voltage-clamp data of the underlying currents and Ca2+ transients. Wherever possible, we used Markov models to represent the molecular structure and function of ion channels. The model includes detailed intracellular Ca2+ dynamics, with simulations of localized events such as sarcoplasmic Ca2+ release into a small intracellular volume bounded by the sarcolemma and sarcoplasmic reticulum. Transporter-mediated Ca2+ fluxes from the bulk cytosol are closely matched to the experimentally reported values and predict stimulation rate-dependent changes in Ca2+ transients. Our model reproduces the properties of cardiac myocytes from two different regions of the heart: the apex and the septum. The septum has a relatively prolonged AP, which reflects a relatively small contribution from the rapid transient outward K+ current in the septum. The attribution of putative molecular bases for several of the component currents enables our mouse model to be used to simulate the behavior of genetically modified transgenic mice.
The original paper reference is cited below:
Computer model of action potential of mouse ventricular myocytes, Vladimir E. Bondarenko, Gyula P. Szigeti, Glenna C. L. Bett, Song-Jung Kim, and Randall L. Rasmusson, 2004, American Journal of Physiology, 287, H1378-H1403. PubMed ID: 15142845

Component membrane
  values: V = -82.4202 millivolt, Cm = 1 microF per cm2, Vmyo = 2.584e-05 microlitre, VJSR = 1.2e-07 microlitre, VNSR = 2.098e-06 microlitre, Vss = 1.485e-09 microlitre, Acap = 0.0001534 cm2, Ko = 5400 micromolar, Nao = 140000 micromolar, Cao = 1800 micromolar, R = 8.314 joule per mole kelvin, T = 298 kelvin, F = 96.5 coulomb per millimole, stim_start = 20 millisecond, stim_end = 100000 millisecond, stim_period = 71.43 millisecond, stim_duration = 0.5 millisecond, stim_amplitude = -80 picoA per picoF
  i_stim = {stim_amplitude if time >= stim_start and time <= stim_end and time - stim_start - floor((time - stim_start) / stim_period) * stim_period <= stim_duration; otherwise 0}
  d(V)/dtime = -(i_CaL + i_pCa + i_NaCa + i_Cab + i_Na + i_Nab + i_NaK + i_Kto_f + i_Kto_s + i_K1 + i_Ks + i_Kur + i_Kss + i_Kr + i_ClCa + i_stim)
Component calcium_concentration
  values: Cai = 0.115001 micromolar, Cass = 0.115001 micromolar, CaJSR = 1299.5 micromolar, CaNSR = 1299.5 micromolar, CMDN_tot = 50 micromolar, CSQN_tot = 15000 micromolar, Km_CMDN = 0.238 micromolar, Km_CSQN = 800 micromolar
  d(Cai)/dtime = Bi * (J_leak + J_xfer - (J_up + J_trpn + (i_Cab + i_pCa - 2 * i_NaCa) * Acap * Cm / (2 * Vmyo * F)))
  d(Cass)/dtime = Bss * (J_rel * VJSR / Vss - (J_xfer * Vmyo / Vss + i_CaL * Acap * Cm / (2 * Vss * F)))
  d(CaJSR)/dtime = BJSR * (J_tr - J_rel)
  d(CaNSR)/dtime = (J_up - J_leak) * Vmyo / VNSR - J_tr * VJSR / VNSR
  Bi = (1 + CMDN_tot * Km_CMDN / (Km_CMDN + Cai)^2)^(-1)
  Bss = (1 + CMDN_tot * Km_CMDN / (Km_CMDN + Cass)^2)^(-1)
  BJSR = (1 + CSQN_tot * Km_CSQN / (Km_CSQN + CaJSR)^2)^(-1)
Component calcium_fluxes
  values: k_plus_htrpn = 0.00237 per micromolar millisecond, k_minus_htrpn = 3.2e-05 per millisecond, k_plus_ltrpn = 0.0327 per micromolar millisecond, k_minus_ltrpn = 0.0196 per millisecond, P_RyR = 0, v1 = 4.5 per millisecond, tau_tr = 20 millisecond, v2 = 1.74e-05 per millisecond, tau_xfer = 8 millisecond, v3 = 0.45 micromolar per millisecond, Km_up = 0.5 micromolar
  J_rel = v1 * (P_O1 + P_O2) * (CaJSR - Cass) * P_RyR
  J_tr = (CaNSR - CaJSR) / tau_tr
  J_xfer = (Cass - Cai) / tau_xfer
  J_leak = v2 * (CaNSR - Cai)
  J_up = v3 * Cai^2 / (Km_up^2 + Cai^2)
  J_trpn = k_plus_htrpn * Cai * (HTRPN_tot - HTRPN_Ca) + k_plus_ltrpn * Cai * (LTRPN_tot - LTRPN_Ca) - (k_minus_htrpn * HTRPN_Ca + k_minus_ltrpn * LTRPN_Ca)
  d(P_RyR)/dtime = (-0.04) * P_RyR - 0.1 * i_CaL / i_CaL_max * exp((-(V - 5)^2) / 648)
Component calcium_buffering
  values: LTRPN_tot = 70 micromolar, HTRPN_tot = 140 micromolar, LTRPN_Ca = 11.2684 micromolar, HTRPN_Ca = 125.29 micromolar
  d(LTRPN_Ca)/dtime = k_plus_ltrpn * Cai * (LTRPN_tot - LTRPN_Ca) - k_minus_ltrpn * LTRPN_Ca
  d(HTRPN_Ca)/dtime = k_plus_htrpn * Cai * (HTRPN_tot - HTRPN_Ca) - k_minus_htrpn * HTRPN_Ca
Component ryanodine_receptors
  values: P_O1 = 1.49102e-05, P_O2 = 9.51726e-11, P_C2 = 0.00016774, k_plus_a = 0.006075 micromolar4 per millisecond, k_minus_a = 0.07125 per millisecond, k_plus_b = 0.00405 micromolar3 per millisecond, k_minus_b = 0.965 per millisecond, k_plus_c = 0.009 per millisecond, k_minus_c = 0.0008 per millisecond, m = 3, n = 4
  d(P_O1)/dtime = k_plus_a * Cass^n * P_C1 + k_minus_b * P_O2 + k_minus_c * P_C2 - (k_minus_a * P_O1 + k_plus_b * Cass^m * P_O1 + k_plus_c * P_O1)
  P_C1 = 1 - (P_C2 + P_O1 + P_O2)
  d(P_O2)/dtime = k_plus_b * Cass^m * P_O1 - k_minus_b * P_O2
  d(P_C2)/dtime = k_plus_c * P_O1 - k_minus_c * P_C2
Component L_type_calcium_current
  values: i_CaL_max = 7 picoA per picoF, E_CaL = 63 millivolt, g_CaL = 0.1729 milliS per microF, O = 9.30308e-19, C2 = 0.000124216, C3 = 5.78679e-09, C4 = 1.19816e-13, I1 = 4.97923e-19, I2 = 3.45847e-14, I3 = 1.85106e-14, Kpcb = 0.0005 per millisecond, Kpc_max = 0.23324 per millisecond, Kpc_half = 20 micromolar
  i_CaL = g_CaL * O * (V - E_CaL)
  d(O)/dtime = alpha * C4 + Kpcb * I1 + 0.001 * (alpha * I2 - Kpcf * O) - (4 * beta * O + gamma * O)
  C1 = 1 - (O + C2 + C3 + C4 + I1 + I2 + I3)
  d(C2)/dtime = 4 * alpha * C1 + 2 * beta * C3 - (beta * C2 + 3 * alpha * C2)
  d(C3)/dtime = 3 * alpha * C2 + 3 * beta * C4 - (2 * beta * C3 + 2 * alpha * C3)
  d(C4)/dtime = 2 * alpha * C3 + 4 * beta * O + 0.01 * (4 * Kpcb * beta * I1 - alpha * gamma * C4) + 0.002 * (4 * beta * I2 - Kpcf * C4) + 4 * beta * Kpcb * I3 - (3 * beta * C4 + alpha * C4 + 1 * gamma * Kpcf * C4)
  d(I1)/dtime = gamma * O + 0.001 * (alpha * I3 - Kpcf * I1) + 0.01 * (alpha * gamma * C4 - 4 * beta * Kpcf * I1) - Kpcb * I1
  d(I2)/dtime = 0.001 * (Kpcf * O - alpha * I2) + Kpcb * I3 + 0.002 * (Kpcf * C4 - 4 * beta * I2) - gamma * I2
  d(I3)/dtime = 0.001 * (Kpcf * I1 - alpha * I3) + gamma * I2 + 1 * gamma * Kpcf * C4 - (4 * beta * Kpcb * I3 + Kpcb * I3)
  alpha = 0.4 * exp((V + 12) / 10) * (1 + 0.7 * exp((-(V + 40)^2) / 10) - 0.75 * exp((-(V + 20)^2) / 400)) / (1 + 0.12 * exp((V + 12) / 10))
  beta = 0.05 * exp((-(V + 12)) / 13)
  gamma = Kpc_max * Cass / (Kpc_half + Cass)
  Kpcf = 13 * (1 - exp((-(V + 14.5)^2) / 100))
Component calcium_pump_current
  values: i_pCa_max = 1 picoA per picoF, Km_pCa = 0.5 micromolar
  i_pCa = i_pCa_max * Cai^2 / (Km_pCa^2 + Cai^2)
Component sodium_calcium_exchange_current
  values: k_NaCa = 292.8 picoA per picoF, K_mNa = 87500 micromolar, K_mCa = 1380 micromolar, k_sat = 0.1, eta = 0.35
  i_NaCa = k_NaCa * 1 / (K_mNa^3 + Nao^3) * 1 / (K_mCa + Cao) * 1 / (1 + k_sat * exp((eta - 1) * V * F / (R * T))) * (exp(eta * V * F / (R * T)) * Nai^3 * Cao - exp((eta - 1) * V * F / (R * T)) * Nao^3 * Cai)
Component calcium_background_current
  values: g_Cab = 0.000367 milliS per microF
  i_Cab = g_Cab * (V - E_CaN)
  E_CaN = R * T / (2 * F) * ln(Cao / Cai)
Component sodium_concentration
  values: Nai = 14237.1 micromolar
  d(Nai)/dtime = (-(i_Na + i_Nab + 3 * i_NaK + 3 * i_NaCa)) * Acap * Cm / (Vmyo * F)
Component fast_sodium_current
  values: g_Na = 13 milliS per microF, O_Na = 7.13483e-07, C_Na1 = 0.000279132, C_Na2 = 0.020752, I1_Na = 6.73345e-07, I2_Na = 1.55787e-09, IF_Na = 0.000153176, IC_Na2 = 0.0113879, IC_Na3 = 0.34278
  i_Na = g_Na * O_Na * (V - E_Na)
  E_Na = R * T / F * ln((0.9 * Nao + 0.1 * Ko) / (0.9 * Nai + 0.1 * Ki))
  C_Na3 = 1 - (O_Na + C_Na1 + C_Na2 + IF_Na + I1_Na + I2_Na + IC_Na2 + IC_Na3)
  d(C_Na2)/dtime = alpha_Na11 * C_Na3 + beta_Na12 * C_Na1 + alpha_Na3 * IC_Na2 - (beta_Na11 * C_Na2 + alpha_Na12 * C_Na2 + beta_Na3 * C_Na2)
  d(C_Na1)/dtime = alpha_Na12 * C_Na2 + beta_Na13 * O_Na + alpha_Na3 * IF_Na - (beta_Na12 * C_Na1 + alpha_Na13 * C_Na1 + beta_Na3 * C_Na1)
  d(O_Na)/dtime = alpha_Na13 * C_Na1 + beta_Na2 * IF_Na - (beta_Na13 * O_Na + alpha_Na2 * O_Na)
  d(IF_Na)/dtime = alpha_Na2 * O_Na + beta_Na3 * C_Na1 + beta_Na4 * I1_Na + alpha_Na12 * IC_Na2 - (beta_Na2 * IF_Na + alpha_Na3 * IF_Na + alpha_Na4 * IF_Na + beta_Na12 * IF_Na)
  d(I1_Na)/dtime = alpha_Na4 * IF_Na + beta_Na5 * I2_Na - (beta_Na4 * I1_Na + alpha_Na5 * I1_Na)
  d(I2_Na)/dtime = alpha_Na5 * I1_Na - beta_Na5 * I2_Na
  d(IC_Na2)/dtime = alpha_Na11 * IC_Na3 + beta_Na12 * IF_Na + beta_Na3 * IC_Na2 - (beta_Na11 * IC_Na2 + alpha_Na12 * IC_Na2 + alpha_Na3 * IC_Na2)
  d(IC_Na3)/dtime = beta_Na11 * IC_Na2 + beta_Na3 * C_Na3 - (alpha_Na11 * IC_Na3 + alpha_Na3 * IC_Na3)
  alpha_Na11 = 3.802 / (0.1027 * exp((-(V + 2.5)) / 17) + 0.2 * exp((-(V + 2.5)) / 150))
  alpha_Na12 = 3.802 / (0.1027 * exp((-(V + 2.5)) / 15) + 0.23 * exp((-(V + 2.5)) / 150))
  alpha_Na13 = 3.802 / (0.1027 * exp((-(V + 2.5)) / 12) + 0.25 * exp((-(V + 2.5)) / 150))
  beta_Na11 = 0.1917 * exp((-(V + 2.5)) / 20.3)
  beta_Na12 = 0.2 * exp((-(V - 2.5)) / 20.3)
  beta_Na13 = 0.22 * exp((-(V - 7.5)) / 20.3)
  alpha_Na3 = 7e-07 * exp((-(V + 7)) / 7.7)
  beta_Na3 = 0.0084 + 2e-05 * (V + 7)
  alpha_Na2 = 1 / (0.188495 * exp((-(V + 7)) / 16.6) + 0.393956)
  beta_Na2 = alpha_Na13 * alpha_Na2 * alpha_Na3 / (beta_Na13 * beta_Na3)
  alpha_Na4 = alpha_Na2 / 1000
  beta_Na4 = alpha_Na3
  alpha_Na5 = alpha_Na2 / 95000
  beta_Na5 = alpha_Na3 / 50
Component sodium_background_current
  values: g_Nab = 0.0026 milliS per microF
  i_Nab = g_Nab * (V - E_Na)
Component potassium_concentration
  values: Ki = 143720 micromolar
  d(Ki)/dtime = (-(i_Kto_f + i_Kto_s + i_K1 + i_Ks + i_Kss + i_Kur + i_Kr - 2 * i_NaK)) * Acap * Cm / (Vmyo * F)
Component fast_transient_outward_potassium_current
  values: g_Kto_f = 0.0798 milliS per microF, ato_f = 0.00265563, ito_f = 0.999977
  i_Kto_f = g_Kto_f * ato_f^3 * ito_f * (V - E_K)
  E_K = R * T / F * ln(Ko / Ki)
  d(ato_f)/dtime = alpha_a * (1 - ato_f) - beta_a * ato_f
  d(ito_f)/dtime = alpha_i * (1 - ito_f) - beta_i * ito_f
  alpha_a = 0.18064 * exp(0.03577 * (V + 30))
  beta_a = 0.3956 * exp((-0.06237) * (V + 30))
  alpha_i = 0.000152 * exp((-(V + 13.5)) / 7) / (0.0067083 * exp((-(V + 33.5)) / 7) + 1)
  beta_i = 0.00095 * exp((V + 33.5) / 7) / (0.051335 * exp((V + 33.5) / 7) + 1)
Component slow_transient_outward_potassium_current
  values: g_Kto_s = 0.0629 milliS per microF, ato_s = 0.000417069, ito_s = 0.998543
  i_Kto_s = g_Kto_s * ato_s * ito_s * (V - E_K)
  d(ato_s)/dtime = (ass - ato_s) / tau_ta_s
  d(ito_s)/dtime = (iss - ito_s) / tau_ti_s
  ass = 1 / (1 + exp((-(V + 22.5)) / 7.7))
  iss = 1 / (1 + exp((V + 45.2) / 5.7))
  tau_ta_s = 0.493 * exp((-0.0629) * V) + 2.058
  tau_ti_s = 270 + 1050 / (1 + exp((V + 45.2) / 5.7))
Component time_independent_potassium_current
  i_K1 = 0.2938 * Ko / (Ko + 210) * (V - E_K) / (1 + exp(0.0896 * (V - E_K)))
Component slow_delayed_rectifier_potassium_current
  values: g_Ks = 0.00575 milliS per microF, nKs = 0.000262753
  i_Ks = g_Ks * nKs^2 * (V - E_K)
  d(nKs)/dtime = alpha_n * (1 - nKs) - beta_n * nKs
  alpha_n = 4.81333e-06 * (V + 26.5) / (1 - exp((-0.128) * (V + 26.5)))
  beta_n = 9.53333e-05 * exp((-0.038) * (V + 26.5))
Component ultra_rapidly_activating_delayed_rectifier_potassium_current
  values: g_Kur = 0.0975 milliS per microF, aur = 0.000417069, iur = 0.998543
  i_Kur = g_Kur * aur * iur * (V - E_K)
  d(aur)/dtime = (ass - aur) / tau_aur
  d(iur)/dtime = (iss - iur) / tau_iur
  tau_aur = 0.493 * exp((-0.0629) * V) + 2.058
  tau_iur = 1200 - 170 / (1 + exp((V + 45.2) / 5.7))
Component non_inactivating_steady_state_potassium_current
  values: g_Kss = 0.0324 milliS per microF, aKss = 0.000417069, iKss = 1
  i_Kss = g_Kss * aKss * iKss * (V - E_K)
  d(aKss)/dtime = (ass - aKss) / tau_Kss
  d(iKss)/dtime = 0
  tau_Kss = 39.3 * exp((-0.0862) * V) + 13.17
Component rapid_delayed_rectifier_potassium_current
  values: g_Kr = 0.078 milliS per microF, O_K = 0.000175298, C_K1 = 0.000992513, C_K2 = 0.000641229, I_K = 3.19129e-05, kb = 0.036778 per millisecond, kf = 0.023761 per millisecond
  i_Kr = g_Kr * O_K * (V - R * T / F * ln((0.98 * Ko + 0.02 * Nao) / (0.98 * Ki + 0.02 * Nai)))
  C_K0 = 1 - (C_K1 + C_K2 + O_K + I_K)
  d(C_K2)/dtime = kf * C_K1 + beta_a1 * O_K - (kb * C_K2 + alpha_a1 * C_K2)
  d(C_K1)/dtime = alpha_a0 * C_K0 + kb * C_K2 - (beta_a0 * C_K1 + kf * C_K1)
  d(O_K)/dtime = alpha_a1 * C_K2 + beta_i * I_K - (beta_a1 * O_K + alpha_i * O_K)
  d(I_K)/dtime = alpha_i * O_K - beta_i * I_K
  alpha_a0 = 0.022348 * exp(0.01176 * V)
  beta_a0 = 0.047002 * exp((-0.0631) * V)
  alpha_a1 = 0.013733 * exp(0.038198 * V)
  beta_a1 = 6.89e-05 * exp((-0.04178) * V)
  alpha_i = 0.090821 * exp(0.023391 * (V + 5))
  beta_i = 0.006497 * exp((-0.03268) * (V + 5))
Component sodium_potassium_pump_current
  values: i_NaK_max = 0.88 picoA per picoF, Km_Nai = 21000 micromolar, Km_Ko = 1500 micromolar
  i_NaK = i_NaK_max * f_NaK * 1 / (1 + (Km_Nai / Nai)^1.5) * Ko / (Ko + Km_Ko)
  f_NaK = 1 / (1 + 0.1245 * exp((-0.1) * V * F / (R * T)) + 0.0365 * sigma * exp((-V) * F / (R * T)))
  sigma = 1 / 7 * (exp(Nao / 67300) - 1)
Component calcium_activated_chloride_current
  values: g_ClCa = 10 milliS per microF, E_Cl = -40 millivolt, Km_Cl = 10 micromolar
  i_ClCa = g_ClCa * O_ClCa * Cai / (Cai + Km_Cl) * (V - E_Cl)
  O_ClCa = 0.2 / (1 + exp((-(V - 46.7)) / 7.8))